Organism: Bordetella petrii (strain ATCC BAA-461 / DSM 12804 / CCUG 43448 / CIP 107267 / Se-1111R)

Member: Phosphomethylpyrimidine synthase, gene thiC (Bpet4684), UniProt A9IFG8, EC 4.1.99.17
  5-amino-1-(5-phospho-beta-D-ribosyl)imidazole + S-adenosyl-L-methionine = 4-amino-2-methyl-5-(phosphooxymethyl)pyrimidine + CO + 5'-deoxyadenosine + formate + L-methionine + 3 H(+) [RHEA:24840]
  Cofactors: [4Fe-4S] cluster
  Function: Catalyzes the synthesis of the hydroxymethylpyrimidine phosphate (HMP-P) moiety of thiamine from aminoimidazole ribotide (AIR) in a radical S-adenosyl-L-methionine (SAM)-dependent reaction.
  Evidence for the pathway: by sequence model

Pathway: thiamine diphosphate biosynthesis (cofactor biosynthesis) in Bordetella petrii (strain ATCC BAA-461 / DSM 12804 / CCUG 43448 / CIP 107267 / Se-1111R).
